Caption: Locations of SMO mutations associated with drug resistance. Amino acid residues in the drug binding pocket are labeled in blue, and the residues in the non-drug binding pocket are in red. ECL, extracellular loop; ICL, intracellular loop.
Paper: Hedgehog Pathway Inhibitors as Targeted Cancer Therapy and Strategies to Overcome Drug Resistance. Ngoc Minh Nguyen, et al. Int J Mol Sci. 2022 Feb;23(3):1733. PMC8835893, F4
Pathway figure: Hedgehog Pathway Inhibitors as Targeted Cancer Therapy and Strategies to Overcome Drug Resistance
